2-oxo-3-(phosphooxy)propyl 8-methyl-3-oxononanoate = [4-(6-methylheptanoyl)-5-oxo-2H-furan-3-yl]methyl phosphate + H2O
Rhea reaction RHEA:84111

Left side:
- 2-oxo-3-(phosphooxy)propyl 8-methyl-3-oxononanoate [2-oxo-3-(phosphooxy)propyl 8-methyl-3-oxononanoate(2−)]: CHEBI:233602; formula C13H21O8P, charge -2; SMILES CC(C)CCCCC(=O)CC(=O)OCC(=O)COP(=O)([O-])[O-]
Right side:
- [4-(6-methylheptanoyl)-5-oxo-2H-furan-3-yl]methyl phosphate [[4-(6-methylheptanoyl)-5-oxo-2,5-dihydrofuran-3-yl]methyl phosphate(2−)]: CHEBI:138604; formula C13H19O7P, charge -2; SMILES CC(C)CCCCC(=O)C1=C(COP(=O)([O-])[O-])COC1=O
- H2O [water]: CHEBI:15377; formula H2O, charge 0; SMILES O
Reaction SMILES (left to right): CC(C)CCCCC(=O)CC(=O)OCC(=O)COP(=O)([O-])[O-]>>CC(C)CCCCC(=O)C1=C(COP(=O)([O-])[O-])COC1=O.[H]O[H]
Status: approved, chemically balanced.
Cross-references: MetaCyc RXN-18613
Comment: This reaction can occur spontaneously. RHEA:84111 part of RHEA:84115

Literature: PMID:17277085
